beta-Endorphin
Homo sapiens, Comparative Toxicogenomics Database, MeSH D001615

Beta-Endorphin results in increased expression of mRNA:
- IL4 (PMID 23965172)
- USP15 (PMID 24068670)

Beta-Endorphin results in increased phosphorylation of protein:
- MAPK1, MAPK3 (PMID 23965172)

Beta-Endorphin results in decreased expression of mRNA:
- IL2 (PMID 23965172)

Beta-Endorphin results in increased expression of protein:
- NFKBIA (PMID 22258905)

Beta-Endorphin results in increased activity of protein:
- PLD2 (PMID 23965172)
